Others MitochondrialElectronFlow in Plasmodium falciparum
Subsystem of Plata2010_P_falciparum_iTH366 (BioModels MODEL1007060000), a genome-scale metabolic model of Plasmodium falciparum. It holds 10 reactions and 15 genes.

reaction | equation | compartment | EC | gene rule | PMID
glycerol-3-phosphate dehydrogenase (NAD+) | Dihydroxyacetone phosphate + H_H + Nicotinamide adenine dinucleotide reduced -> Glycerol 3 phosphate + NAD+ | apicoplast | 1.1.1.8 | PF11_0157 | -
dihydroorotate_oxidase | S Dihydroorotate + Ubiquinone 8 -> Orotate_C5H3N2O4 + Ubiquinol 8 | mitochondria | 1.3.3.1 | PFF0160c | -
succinate dehydrogenase (ubiquinone) | FADH2 + Ubiquinone 8 <-> FAD + Ubiquinol 8 | mitochondria | 1.3.5.1 | PF10_0334 | -
NADH_dehydrogenase | H_H + Nicotinamide adenine dinucleotide reduced + Ubiquinone 8 -> NAD+ + Ubiquinol 8 | mitochondria | 1.6.99.3 | PFI0735c | -
glycerol-3-phosphate dehydrogenase (NAD+) | Dihydroxyacetone phosphate + H_H + Nicotinamide adenine dinucleotide reduced -> Glycerol 3 phosphate + NAD+ | cytosol | 1.1.1.8 | PFL0780w | -
succinate_dehydrogenase | Fumarate_C4H2O4 + FADH2 -> Succinate_C4H4O4 + FAD | mitochondria | 1.3.99.1 | (PF10_0334) or (PFL0630w) | -
succinate dehydrogenase (ubiquinone) | Ubiquinone 8 + Succinate_C4H4O4 <-> Fumarate_C4H2O4 + Ubiquinol 8 | mitochondria | 1.3.5.1 | PF10_0334 | -
cytochrome-c_oxidase | 4 Ferrocytochrome c [mitochondria] + 6 H_H [mitochondria] + O2_O2 [mitochondria] -> 6 H_H [cytosol] + 4 Ferricytochrome c [mitochondria] + 2 H2O_H2O [mitochondria] | several | 1.9.3.1 | COI or (COXIII) or (PF14_0288) or (PF14_0331) or (PF14_0721) or (PFI1365w) or (PFI1375w) | -
ubiquinol-cytochrome-c_reductase | 2 Ferricytochrome c + Ubiquinol 8 -> 2 Ferrocytochrome c + Ubiquinone 8 | mitochondria | 1.10.2.2 | (PF14_0248) or (PF14_0373) | -
NADH dehydrogenase (ubiquinone) | H_H + Nicotinamide adenine dinucleotide reduced + Ubiquinone 8 -> NAD+ + Ubiquinol 8 | cytosol | 1.6.5.3 | PFI0735c | -

Genes: PFL0780w, PF11_0157, PF10_0334, PFL0630w, COI, COXIII, PF14_0288, PF14_0331, PF14_0721, PFI1365w, PFI1375w, PFF0160c, PF14_0248, PF14_0373, PFI0735c